Reaction: NADPH + Aldose reductase <-> Enzyme-NADPH complex (SABIO-RK)
MetaNetX Reaction: MNXR172743

Homo sapiens: aldehyde reductase (EC 1.1.1.21), AKR1B1 (P15121). Source: The structure of Apo R268A human aldose reductase: hinges and latches that control the kinetic mechanism (PMID 15769597).
  NADPH + Aldose reductase => Enzyme-NADPH complex; Kd(NADPH) 1.68e-05 M